Organism: Pseudomonas aeruginosa PAO1
Location: Outer Membrane Vesicle
General function: generation of precursor metabolites and energy, oxidation-reduction process, sodium ion transport
Specific function: electron carrier activity, iron-sulfur cluster binding, oxidoreductase activity, acting on NAD(P)H, quinone or similar compound as acceptor, oxidoreductase activity, 2 iron, 2 sulfur cluster binding

## Gene Ontology
Component: integral component of membrane; Gram-negative-bacterium-type cell wall
Function: electron carrier activity; iron-sulfur cluster binding; oxidoreductase activity, acting on NAD(P)H, quinone or similar compound as acceptor; oxidoreductase activity; 2 iron, 2 sulfur cluster binding
Process: generation of precursor metabolites and energy; oxidation-reduction process; sodium ion transport

Protein: Na+-translocating NADH:quinone oxidoreductase, subunit Nqr6 (nqrF, PA2994)